Organism: Homo sapiens
Category: Metabolite Pathway / Drug Action

Summary:
Topotecan, also known as Hycamtin, is an antineoplastic agent used to treat ovarian cancer, small cell lung cancer, or cervical cancer. It is a semi-synthetic derivative of camptothecin (obtained from the plant Camptotheca acuminata). This molecule is an anti-tumor drug with topoisomerase I-inhibitory activity. DNA topoisomerases are enzymes in the cell nucleus that regulate DNA topology (3-dimensional conformation) and DNA repairs. During these processes, DNA topoisomerase I creates reversible single-stranded breaks in DNA, allowing intact single DNA strands to pass through the break and relieve the topologic constraints. After DNA is sufficiently relaxed and the strand passage reaction is complete, DNA topoisomerase reattaches the broken DNA strands to form the unaltered topoisomers. Topotecan is believed to exert its cytotoxic effects during the S-phase of the cell cycle replication. Topotecan binds to the topoisomerase I-DNA complex and prevents the religation of the single strand breaks and of any breaks in the DNA. This ternary complex interferes with the moving replication fork, which leads to the induction of replication arrest. In consequence, this causes lethal double-stranded breaks in the DNA. The formation of this ternary complex eventually leads to apoptosis. Moreover, topotecan mimics a DNA base pair and binds at the site of DNA cleavage. Intercalation displaces the downstream DNA, thus preventing the religation of the cleaved strand.

Proteins:
DNA topoisomerase 1 (TOP1, P11387); Canalicular multispecific organic anion transporter 2 (ABCC3, O15438)

Compounds and other labels in the diagram:
Apoptosis; Cell cycle; Organic Anion; Topotecan

References:
PMID 29126136, PMID 11166732, PMID 11443926, PMID 12520736, PMID 12855624, PMID 11752352, PMID 9885371, PMID 8853931, PMID 9122737, PMID 12426403, PMID 10677551, PMID 9813153, PMID 9738950, PMID 9827529

Pathway: Topotecan Action Pathway (SMP0126139, PW127721)